Relations of Homo sapiens GBGT1 in KEGG, through Pathway Commons
Pathway Commons derived these pairs by rule from the database's reactions. Any PMIDs belong to those reactions, and may not test the pair.

GBGT1 catalyses a step that follows the step catalysed by A4GALT; ABO; ALG13; ALG14; ALG5; B3GALNT1 [PMID 10506200, 10993897, 12023287, 23255552]; B3GALT1; B3GALT2; B3GALT4; B3GALT5; B3GALT6; B3GAT2; B3GLCT; B3GNT3; B3GNT5; B3GNT6; B4GALNT1; B4GALT1; B4GALT2; B4GALT3; B4GALT4; B4GALT5; B4GALT6; B4GALT7; B4GAT1.
GBGT1 catalyses a step that follows the step catalysed by C1GALT1; CHPF2; CHSY1; CSGALNACT2; DPM2; ENTPD3; EXT1; EXTL1; EXTL3; GALC; GALNT4; GCNT1; GCNT2; GCNT3; GCNT4; GLB1; GNE; GXYLT1; GYS2; LFNG; MGAT1; MGAT2; MGAT3; MGAT4B; MGAT4C.
GBGT1 catalyses a step that follows the step catalysed by MGAT5; MGAT5B; OGT; PFKP; PIGA; PIGC; PIGH; PIGP; PIGQ; PIGY; PLOD3; PNPT1; POGLUT1; POMGNT1; UCK1; UGCG; UGT1A1; UGT1A10; UGT1A3; UGT1A4; UGT1A5; UGT1A6; UGT1A7; UGT1A8; UGT1A9.
GBGT1 catalyses a step that follows the step catalysed by UGT2A1; UGT2A2; UGT2A3; UGT2B10; UGT2B11; UGT2B15; UGT2B17; UGT2B28; UGT2B4; UGT2B7; UGT8; XYLT1; XYLT2.
GBGT1 catalyses a step that precedes the step catalysed by A4GALT; ABO; AK3; ALG13; ALG14; ALG5; B3GALNT1; B3GALT4; B3GALT5; B3GLCT; B3GNT5; B3GNT6; B4GALNT1; B4GALT3; B4GALT6; C1GALT1; CHPF2; CHSY1; CSGALNACT2; DPM2; ENTPD3; ENTPD5; EXT1; EXTL1; EXTL3.
GBGT1 catalyses a step that precedes the step catalysed by GALC; GALNT4; GCNT1; GCNT3; GCNT4; GLB1; GXYLT1; LFNG; MGAT1; MGAT2; MGAT3; MGAT4B; MGAT4C; MGAT5; MGAT5B; OGT; PFKP; PIGA; PIGC; PIGH; PIGP; PIGQ; PIGY; PLOD3; PNPT1.
GBGT1 catalyses a step that precedes the step catalysed by POGLUT1; POMGNT1; RRM1 [PMID 16376858, 23255552]; UGCG; UGT1A1; UGT1A10; UGT1A3; UGT1A4; UGT1A5; UGT1A6; UGT1A7; UGT1A8; UGT1A9; UGT2A1; UGT2A2; UGT2A3; UGT2B10; UGT2B11; UGT2B15; UGT2B17; UGT2B28; UGT2B4; UGT2B7; UGT8.